Electrochemical Carbon Dioxide Reduction to Methanol on Copper‐Based Catalysts: Mechanistic Insights and Industrial Prospects
Electrochemical Carbon Dioxide Reduction to Methanol on Copper‐Based Catalysts: Mechanistic Insights and Industrial Prospects. Debabrata Bagchi, et al. Adv Mater. 2026 Jan 07;38(9). PMC12902629, F2

Schematic representation of the central theme of this review, highlighting the dynamic structural and chemical evolution of Cu‐based catalysts, and the strategic integration of in situ diagnostic techniques to elucidate reaction mechanisms, active site transformations, and selectivity pathways ECO2R to CH3OH
